Type: phenotype
Organism: Homo sapiens

Curated causal relations that act on it:
NatA (complex: NAA10, NAA15) up-regulates [this phenotype] (indirect).
  Evidence (PMID 21351257; Homo sapiens): About 80% of soluble human proteins are N-terminally acetylated by 1 of 3 major Nα-terminal acetyltransferase complexes, hNatA, hNatB and hNatC, which differ in their subunit composition and substrate specificity.

NatA- NAA10-NAA16 variant (complex: NAA16, NAA10) up-regulates [this phenotype] (indirect).
  Evidence (PMID 21351257; Homo sapiens): About 80% of soluble human proteins are N-terminally acetylated by 1 of 3 major Nα-terminal acetyltransferase complexes, hNatA, hNatB and hNatC, which differ in their subunit composition and substrate specificity.

NatB (complex: NAA20, NAA25) up-regulates [this phenotype] (indirect).
  Evidence (PMID 21351257; Homo sapiens): About 80% of soluble human proteins are N-terminally acetylated by 1 of 3 major Nα-terminal acetyltransferase complexes, hNatA, hNatB and hNatC, which differ in their subunit composition and substrate specificity.

NatC (complex: NAA30, NAA35, NAA38) up-regulates [this phenotype] (indirect).
  Evidence (PMID 21351257; Homo sapiens): About 80% of soluble human proteins are N-terminally acetylated by 1 of 3 major Nα-terminal acetyltransferase complexes, hNatA, hNatB and hNatC, which differ in their subunit composition and substrate specificity.

Regulated entity: Protein_acetylation
Identifier: SIGNOR-PH189